Geraniol degradation; rn01110 Biosynthesis of secondary metabolites in Acinetobacter baumannii ATCC 19606 = CIP 70.34 = JCM 6841
Subsystem of Curated model of A. baumannii ATCC 19606 (BioModels MODEL2406250008), a genome-scale metabolic model of Acinetobacter baumannii ATCC 19606 = CIP 70.34 = JCM 6841. It holds 1 reaction and 5 genes.

1. 5-Methylhex-4-enoyl-CoA + FAD REVERSIBLE_RXN_SIGN (2E)-5-Methylhexa-2,4-dienoyl-CoA + FADH2 5-Methylhex-4-enoyl-CoA + FAD (R08092), EC 1.3.99.-
   FAD + 5-Methylhex-4-enoyl-CoA <=> FADH2 + (2E)-5-Methylhexa-2,4-dienoyl-CoA  (cytoplasm)
   Genes: PROKKA_02494 and PROKKA_01531 and PROKKA_00998 and PROKKA_01739 and PROKKA_03736

Genes: PROKKA_02494, PROKKA_01531, PROKKA_00998, PROKKA_01739, PROKKA_03736